Candidate Homo sapiens genes, from OCR of the figure and alias matching: MTOR, IRS1, IRS2

Caption: Changes in insulin signaling pathway due to insulin resistance in brain.
Paper: Insulin and Insulin Resistance in Alzheimer’s Disease. Aleksandra Sędzikowska, et al. Int J Mol Sci. 2021 Sep;22(18):9987. PMC8472298, F2
Pathway figure: Insulin and Insulin Resistance in Alzheimer’s Disease
